EC 1.3.1.77: anthocyanidin reductase [(2R,3R)-flavan-3-ol-forming]

Reaction catalysed:
- a (2R,3R)-flavan-3-ol + 2 NAD(+) = an anthocyanidin with a 3-hydroxy group + 2 NADH + 2 H(+)
- a (2R,3R)-flavan-3-ol + 2 NADP(+) = an anthocyanidin with a 3-hydroxy group + 2 NADPH + 2 H(+)
Other names: ANR; anthocyanidin reductase
Comments:
- The enzyme participates in the flavonoid biosynthesis pathway found in plants.
- It catalyzes the double reduction of anthocyanidins, producing (2R,3R)-flavan-3-ol monomers required for the formation of proanthocyanidins.
- While the enzyme from the legume Medicago truncatula can use both NADPH and NADH as reductant, that from the crucifer Arabidopsis thaliana uses only NADPH.
- Also, while the substrate preference of the M. truncatula is cyanidin>pelargonidin>delphinidin, the reverse preference is found with the Arabidopsis enzyme. cf. EC 1.3.1.112.
Class: Oxidoreductases (EC 1.-.-.-) > Acting on the CH-CH group of donors (EC 1.3.-.-) > With NAD(+) or NADP(+) as acceptor (EC 1.3.1.-)
Rhea reactions: a (2R,3R)-flavan-3-ol + 2 NAD(+) = an anthocyanidin with a 3-hydroxy group + 2 NADH + 2 H(+) (RHEA:11640); a (2R,3R)-flavan-3-ol + 2 NADP(+) = an anthocyanidin with a 3-hydroxy group + 2 NADPH + 2 H(+) (RHEA:11644)
Pathways recorded on its proteins:
- Secondary metabolite biosynthesis; flavonoid biosynthesis (1)

Swiss-Prot proteins (1 in 1 organisms):
- Arabidopsis thaliana (Mouse-ear cress): BAN (Q9SEV0)
